Oxidative phosphorylation in Cereibacter sphaeroides
Subsystem of Imam2011_RhodobacterSphaeroides_MetabolicNetwork (BioModels MODEL1106220000), a genome-scale metabolic model of Cereibacter sphaeroides. It holds 11 reactions and 66 genes.

1. putative NADH dehydrogenase I and II (RXN0516)
   Ubiquinone [cytosol] + NADH [cytosol] + 5 H [cytosol] <-> Ubiquinol [cytosol] + NAD [cytosol] + 4 H [periplasm]
   Genes: (RSP_0100 and RSP_0101 and RSP_0102 and RSP_0103 and RSP_0104 and RSP_0105 and RSP_0106 and RSP_0107 and RSP_0108 and RSP_0109 and RSP_0110 and RSP_0111 and RSP_0112) or (RSP_2512 and RSP_2513 and RSP_2514 and RSP_2515 and RSP_2516 and RSP_2518 and RSP_2521 and RSP_2522 and RSP_2523 and RSP_2525 and RSP_2526 and RSP_2527 and RSP_2529 and RSP_2530)

2. Qox quinol (RXN0519)
   Ubiquinol [cytosol] + 0.5 Oxygen [cytosol] + 2 H [cytosol] -> Ubiquinone [cytosol] + H2O [cytosol] + 2 H [periplasm]
   Genes: RSP_3097 and RSP_3098

3. F0F1 ATP synthase subunit epsilon (RXN0520)
   ADP [cytosol] + 4 H [periplasm] + Orthophosphate [cytosol] <-> ATP [cytosol] + 3 H [cytosol] + H2O [cytosol]
   Genes: (RSP_2300 and RSP_2299 and RSP_2298 and RSP_2297 and RSP_2296 and RSP_1038 and RSP_1037 and RSP_1039 and (RSP_1035 or RSP_1036 or RSP_7012)) or (RSP_3933 and RSP_3931 and RSP_3930 and RSP_3929 and RSP_3936 and RSP_3935 and RSP_1037 and (RSP_1035 or RSP_1036 or RSP_7012))

4. putative manganese-dependent inorganic pyrophosphatase (RXN0521)
   Diphosphate + H2O -> 2 Orthophosphate + H  (cytosol)
   Genes: RSP_2307

5. polyphosphate kinase (RXN0522)
   ATP + Orthophosphate -> ADP + Diphosphate  (cytosol)
   Genes: RSP_0781

6. electron transfer flavoprotein-ubiquinone oxidoreductase (RXN1079)
   Ubiquinone + FADH2 <-> Ubiquinol + FAD  (cytosol)
   Genes: RSP_1777

7. NADPH-dependent FMN reductase (RXN1080)
   NADP + ReducedFMN <-> NADPH + 2 H + FMN  (cytosol)
   Genes: RSP_3069

8. NAD(P)H -dependent quinone oxidoreductase (RXN1081)
   NADPH + H + Ubiquinone -> NADP + Ubiquinol  (cytosol)
   Genes: RSP_3381

9. DMSO/TMAO-reductase (RXN1333)
   Dimethylsulfoxide [periplasm] + Ubiquinol [cytosol] -> Dimethylsulfide [periplasm] + Ubiquinone [cytosol] + H2O [cytosol]
   Genes: RSP_3046 and RSP_3047 and RSP_3048

10. ubiquinol-cytochrome c reductase, iron-sulfur protein (RXN0514)
   Ubiquinol [cytosol] + 2 Ferricytochromec [cytosol] + 2 H [cytosol] <-> Ubiquinone [cytosol] + 2 Ferrocytochromec [cytosol] + 4 H [periplasm]
   Genes: RSP_1396 and RSP_1395 and RSP_1394

11. cytochrome c oxidase, aa3 type/ cbb3-type cytochrome c oxidase (RXN0515)
   4 Ferrocytochromec [cytosol] + Oxygen [cytosol] + 8 H [cytosol] -> 4 Ferricytochromec [cytosol] + 2 H2O [cytosol] + 4 H [periplasm]
   Genes: (RSP_1877 and RSP_1826 and RSP_1829) or (RSP_0117 and RSP_0118 and RSP_1829) or (RSP_0696 and RSP_0695 and RSP_0694 and RSP_0693)